Organism: Homo sapiens
Source: UniProt tissue, tissue

Members (4):
1. HSD11B1, IL1RL1, IL1RL2, RNASE9

Category: At protein level